MNXR178768: TRANS-RXNAVI-26433.ce.brachyexp.CPD-9056_CPD-9056

Reaction: L-sorbosone 2,6-lactone [side 1] = L-sorbosone 2,6-lactone [side 2]
Mass and charge balanced. Transport between compartments.

The same reaction in each source database:
- ModelSEED rxn29436 (TRANS-RXNAVI-26433.ce.brachyexp.CPD-9056_CPD-9056): L-sorbosone 2,6-lactone [outside] = L-sorbosone 2,6-lactone [inside]
